Curated chemical-gene interactions, Comparative Toxicogenomics Database
Organism: Danio rerio

Effects on cell and tissue processes:
- the compound inhibits the reaction [vatalanib results in decreased angiogenesis], in Embryo, Nonmammalian, Blood Vessels (PMID 37086871)
- the compound inhibits the reaction [vatalanib results in decreased blood vessel development], in Embryo, Nonmammalian, Blood Vessels (PMID 37086871)

Compound: danhong (MeSH C540581)
